Class: catalytic receptor

Members:
transforming growth factor beta receptor 3: TGFBR3 (transforming growth factor beta receptor 3)

Target family: Type III receptor serine/threonine kinases